Organism: Homo sapiens
Source: CancerGeneCensus, tissue type

Members (4):
- CIC, NAB2, SDHA, STAT6

Category: M;O